MNXR203396: reaction in the MetaNetX namespace

Reaction: 2-oxo-3-sulfanylpropanoate + glycine = glyoxylate + L-cysteine
Mass and charge balanced.
Compounds:
- 2-oxo-3-sulfanylpropanoate (MNXM1214; chebi:57678), C3H3O3S, charge -1, SMILES O=C([O-])C(=O)CS
- glycine (MNXM29; chebi:57305), C2H5NO2, charge 0, SMILES [NH3+]CC(=O)[O-]
- glyoxylate (MNXM69; chebi:36655), C2HO3, charge -1, SMILES O=CC(=O)[O-]
- L-cysteine (MNXM738068; chebi:35235), C3H7NO2S, charge 0, SMILES [NH3+][C@@H](CS)C(=O)[O-]

The same reaction in each source database:
- Rhea 81631: L-cysteine + glyoxylate = 2-oxo-3-sulfanylpropanoate + glycine
